Caption: Schematic presentation of the GABA shunt metabolic pathway. The GABA shunt is composed of three enzymes (depicted in boldface type): glutamate decarboxylase (GAD; EC 4.1.1.15), GABA transaminase (GABA-T; EC 2.6.1.19), and succinic-semialdehyde dehydrogenase (SSADH; EC 1.2.1.16). TCA cycle, tricarboxylic acid cycle; SSA, succinic semialdehyde; SCS, succinyl-CoA synthetase; α-KGDH, α-ketoglutarate dehydrogenase; dashed lines, effectors; solid lines, substrates and products.
Paper: Mitochondrial succinic-semialdehyde dehydrogenase of the  γ-aminobutyrate shunt is required to restrict levels of reactive oxygen  intermediates in plants. Nicolas Bouché, et al. Proc Natl Acad Sci U S A. 2003 May 27;100(11):6843-6848. PMC164534, F1
Pathway figure: Schematic presentation of the GABA shunt metabolic pathway
